Organism: Homo sapiens
Category: Metabolite Pathway / Drug Action

Compounds and other labels in the diagram:
Cerivastatin

Pathway: Cerivastatin Drug Metabolism Action Pathway (SMP0142896)